Pathway figure: Therapeutic Potential of Kaemferol and Other Naturally Occurring Polyphenols Might Be Modulated by Nrf2-ARE Signaling Pathway: Current Status and Future Direction
Paper: The Therapeutic Potential of Kaemferol and Other Naturally Occurring Polyphenols Might Be Modulated by Nrf2-ARE Signaling Pathway: Current Status and Future Direction. Yaseen Hussain, et al. Molecules. 2022 Jul;27(13):4145. PMC9268049, F4
Possible Homo sapiens genes, matched automatically to the figure's text: PIK3CA, PIK3CB, PIK3CD, PIK3CG, PIK3R3, PIK3R4, PIK3R5, PIK3R6, PIK3R1, PIK3R2, MAPK1, MAPK3, MAPK11, MAPK12, MAPK13, MAPK14, MAPK8, MAPK9, MAPK10, PRRT2, PRKCA, PRKCB, PRKCD, PRKCE, PRKCG, PRKCH, PRKCI, PRKCQ, PRKCZ, PRKD3, GABPA, NFE2L2, MAF, MAFA, MAFB, MAFF, MAFG, MAFK

Caption: Kaempferol antioxidant potential via modulation of Nrf2. Reactive oxygen species metabolism is inhibited by kaempferol via acting on Nrf2 complex. After disintegration of the Nrf2 complex, it is translocated to the nucleus where it binds to Maf; as a result, the expression of target genes takes place, eventually causing the inhibition of inflammation, oxidation, and induction of autophagy.
